interleukin 12A  (IL12)
Organism: Homo sapiens

Receptors in cell-cell communication lists:
1. IL12RB 1/2: listed by Kirouac 2010